# 5'-inosinate phosphoribohydrolase
KEGG reaction R01128

Equation
IMP + H2O <=> Hypoxanthine + D-Ribose 5-phosphate

Compounds
  H2O (C00001, H2O)
  D-Ribose 5-phosphate (C00117, C5H11O8P)
  IMP (C00130, C10H13N4O8P)
  Hypoxanthine (C00262, C5H4N4O)

Substrate-product pairs
  IMP / Hypoxanthine (RC00063)
  D-Ribose 5-phosphate / IMP (RC00318)

Enzymes
  inosinate nucleosidase (EC 3.2.2.12)

Cross-references
  RHEA: 20472
